mir124 (ZFIN:ZDB-MIRNAG-050609-26)
Organism: Danio rerio
Type: Gene Ontology causal activity model

Annotated activities:
- ZDB-MIRNAG-050609-26 has no recorded molecular function [no data found: GO_REF:0000015]
- ZDB-MIRNAG-050609-26 acts causally upstream of or within miRNA-mediated post-transcriptional gene silencing [author statement without traceable support: PMID 15774722]
Other statements:
- ZDB-MIRNAG-050609-26 has no recorded location [no data found: GO_REF:0000015]